potassium chromate(VI) (part 2 of 10)
Homo sapiens, Comparative Toxicogenomics Database, MeSH C027373

- [potassium chromate(VI) co-treated with epigallocatechin gallate] results in increased expression of AHCY mRNA (PMID 22079256)
- [potassium chromate(VI) co-treated with epigallocatechin gallate] results in increased expression of AIDA mRNA (PMID 22079256)
- [potassium chromate(VI) co-treated with epigallocatechin gallate] results in decreased expression of AJUBA mRNA (PMID 22079256)
- [potassium chromate(VI) co-treated with epigallocatechin gallate] results in decreased expression of AKAP13 mRNA (PMID 22079256)
- [potassium chromate(VI) co-treated with epigallocatechin gallate] results in decreased expression of AKIP1 mRNA (PMID 22079256)
- [potassium chromate(VI) co-treated with epigallocatechin gallate] results in increased expression of AKIRIN2 mRNA (PMID 22079256)
- [potassium chromate(VI) co-treated with epigallocatechin gallate] results in decreased expression of AKR1C3 mRNA (PMID 22079256)
- [potassium chromate(VI) co-treated with epigallocatechin gallate] results in decreased expression of AKT3 mRNA (PMID 22079256)
- [potassium chromate(VI) co-treated with epigallocatechin gallate] results in decreased expression of AKTIP mRNA (PMID 22079256)
- [potassium chromate(VI) co-treated with epigallocatechin gallate] results in decreased expression of ALDH3A2 mRNA (PMID 22079256)
- [potassium chromate(VI) co-treated with epigallocatechin gallate] results in decreased expression of ALG14 mRNA (PMID 22079256)
- [potassium chromate(VI) co-treated with epigallocatechin gallate] results in decreased expression of ALG6 mRNA (PMID 22079256)
- [potassium chromate(VI) co-treated with epigallocatechin gallate] results in decreased expression of ALG8 mRNA (PMID 22079256)
- [potassium chromate(VI) co-treated with epigallocatechin gallate] results in decreased expression of ALPK2 mRNA (PMID 22079256)
- [potassium chromate(VI) co-treated with epigallocatechin gallate] results in increased expression of AMH mRNA (PMID 22079256)
- [potassium chromate(VI) co-treated with epigallocatechin gallate] results in decreased expression of AMMECR1 mRNA (PMID 22079256)
- [potassium chromate(VI) co-treated with epigallocatechin gallate] results in increased expression of AMPD1 mRNA (PMID 22079256)
- [potassium chromate(VI) co-treated with epigallocatechin gallate] results in decreased expression of ANAPC10 mRNA (PMID 22079256)
- [potassium chromate(VI) co-treated with epigallocatechin gallate] results in decreased expression of ANAPC4 mRNA (PMID 22079256)
- [potassium chromate(VI) co-treated with epigallocatechin gallate] results in decreased expression of ANAPC7 mRNA (PMID 22079256)
- [potassium chromate(VI) co-treated with epigallocatechin gallate] results in decreased expression of ANKIB1 mRNA (PMID 22079256)
- [potassium chromate(VI) co-treated with epigallocatechin gallate] results in decreased expression of ANKMY2 mRNA (PMID 22079256)
- [potassium chromate(VI) co-treated with epigallocatechin gallate] results in increased expression of ANKRD10 mRNA (PMID 22079256)
- [potassium chromate(VI) co-treated with epigallocatechin gallate] results in decreased expression of ANKRD26 mRNA (PMID 22079256)
- [potassium chromate(VI) co-treated with epigallocatechin gallate] results in decreased expression of ANKRD36 mRNA (PMID 22079256)
- [potassium chromate(VI) co-treated with epigallocatechin gallate] results in decreased expression of ANKRD44 mRNA (PMID 22079256)
- [potassium chromate(VI) co-treated with epigallocatechin gallate] results in decreased expression of ANO4 mRNA (PMID 22079256)
- [potassium chromate(VI) co-treated with epigallocatechin gallate] results in decreased expression of AOPEP mRNA (PMID 22079256)
- [potassium chromate(VI) co-treated with epigallocatechin gallate] results in decreased expression of AP1S3 mRNA (PMID 22079256)
- [potassium chromate(VI) co-treated with epigallocatechin gallate] results in decreased expression of AP2A2 mRNA (PMID 22079256)
- [potassium chromate(VI) co-treated with epigallocatechin gallate] results in decreased expression of AP5S1 mRNA (PMID 22079256)
- [potassium chromate(VI) co-treated with epigallocatechin gallate] results in decreased expression of APBB2 mRNA (PMID 22079256)
- [potassium chromate(VI) co-treated with epigallocatechin gallate] results in decreased expression of APH1B mRNA (PMID 22079256)
- [potassium chromate(VI) co-treated with epigallocatechin gallate] results in decreased expression of APOL2 mRNA (PMID 22079256)
- [potassium chromate(VI) co-treated with epigallocatechin gallate] results in decreased expression of APPL2 mRNA (PMID 22079256)
- [potassium chromate(VI) co-treated with epigallocatechin gallate] results in decreased expression of AQR mRNA (PMID 22079256)
- [potassium chromate(VI) co-treated with epigallocatechin gallate] results in decreased expression of ARAP3 mRNA (PMID 22079256)
- [potassium chromate(VI) co-treated with epigallocatechin gallate] results in decreased expression of ARFGEF1 mRNA (PMID 22079256)
- [potassium chromate(VI) co-treated with epigallocatechin gallate] results in decreased expression of ARHGAP10 mRNA (PMID 22079256)
- [potassium chromate(VI) co-treated with epigallocatechin gallate] results in decreased expression of ARHGAP11A mRNA (PMID 22079256)
- [potassium chromate(VI) co-treated with epigallocatechin gallate] results in decreased expression of ARHGAP12 mRNA (PMID 22079256)
- [potassium chromate(VI) co-treated with epigallocatechin gallate] results in decreased expression of ARHGAP18 mRNA (PMID 22079256)
- [potassium chromate(VI) co-treated with epigallocatechin gallate] results in decreased expression of ARHGAP20 mRNA (PMID 22079256)
- [potassium chromate(VI) co-treated with epigallocatechin gallate] results in decreased expression of ARHGAP21 mRNA (PMID 22079256)
- [potassium chromate(VI) co-treated with epigallocatechin gallate] results in decreased expression of ARHGAP24 mRNA (PMID 22079256)
- [potassium chromate(VI) co-treated with epigallocatechin gallate] results in decreased expression of ARHGAP28 mRNA (PMID 22079256)
- [potassium chromate(VI) co-treated with epigallocatechin gallate] results in decreased expression of ARHGAP29 mRNA (PMID 22079256)
- [potassium chromate(VI) co-treated with epigallocatechin gallate] results in decreased expression of ARHGAP42 mRNA (PMID 22079256)
- [potassium chromate(VI) co-treated with epigallocatechin gallate] results in decreased expression of ARHGEF26 mRNA (PMID 22079256)
- [potassium chromate(VI) co-treated with epigallocatechin gallate] results in decreased expression of ARHGEF28 mRNA (PMID 22079256)
- [potassium chromate(VI) co-treated with epigallocatechin gallate] results in decreased expression of ARHGEF3 mRNA (PMID 22079256)
- [potassium chromate(VI) co-treated with epigallocatechin gallate] results in decreased expression of ARL15 mRNA (PMID 22079256)
- [potassium chromate(VI) co-treated with epigallocatechin gallate] results in decreased expression of ARMC1 mRNA (PMID 22079256)
- [potassium chromate(VI) co-treated with epigallocatechin gallate] results in decreased expression of ARMC9 mRNA (PMID 22079256)
- [potassium chromate(VI) co-treated with epigallocatechin gallate] results in decreased expression of ARNT mRNA (PMID 22079256)
- [potassium chromate(VI) co-treated with epigallocatechin gallate] results in increased expression of ARPC5L mRNA (PMID 22079256)
- [potassium chromate(VI) co-treated with epigallocatechin gallate] results in decreased expression of ARRB1 mRNA (PMID 22079256)
- [potassium chromate(VI) co-treated with epigallocatechin gallate] results in increased expression of ARRDC3 mRNA (PMID 22079256)
- [potassium chromate(VI) co-treated with epigallocatechin gallate] results in decreased expression of ARSI mRNA (PMID 22079256)
- [potassium chromate(VI) co-treated with epigallocatechin gallate] results in decreased expression of ARSJ mRNA (PMID 22079256)
- [potassium chromate(VI) co-treated with epigallocatechin gallate] results in decreased expression of ARV1 mRNA (PMID 22079256)
- [potassium chromate(VI) co-treated with epigallocatechin gallate] results in decreased expression of ASAP1 mRNA (PMID 22079256)
- [potassium chromate(VI) co-treated with epigallocatechin gallate] results in decreased expression of ASAP2 mRNA (PMID 22079256)
- [potassium chromate(VI) co-treated with epigallocatechin gallate] results in increased expression of ASB6 mRNA (PMID 22079256)
- [potassium chromate(VI) co-treated with epigallocatechin gallate] results in decreased expression of ASCC3 mRNA (PMID 22079256)
- [potassium chromate(VI) co-treated with epigallocatechin gallate] results in decreased expression of ASF1A mRNA (PMID 22079256)
- [potassium chromate(VI) co-treated with epigallocatechin gallate] results in decreased expression of ASH2L mRNA (PMID 22079256)
- [potassium chromate(VI) co-treated with epigallocatechin gallate] results in decreased expression of ASPM mRNA (PMID 22079256)
- [potassium chromate(VI) co-treated with epigallocatechin gallate] results in decreased expression of ATAD2B mRNA (PMID 22079256)
- [potassium chromate(VI) co-treated with epigallocatechin gallate] results in decreased expression of ATE1 mRNA (PMID 22079256)
- [potassium chromate(VI) co-treated with epigallocatechin gallate] results in increased expression of ATF3 mRNA (PMID 22079256)
- [potassium chromate(VI) co-treated with epigallocatechin gallate] results in increased expression of ATF4 mRNA (PMID 22079256)
- [potassium chromate(VI) co-treated with epigallocatechin gallate] results in decreased expression of ATG10 mRNA (PMID 22079256)
- [potassium chromate(VI) co-treated with epigallocatechin gallate] results in decreased expression of ATG4A mRNA (PMID 22079256)
- [potassium chromate(VI) co-treated with epigallocatechin gallate] results in decreased expression of ATG4C mRNA (PMID 22079256)
- [potassium chromate(VI) co-treated with epigallocatechin gallate] results in increased expression of ATG4D mRNA (PMID 22079256)
- [potassium chromate(VI) co-treated with epigallocatechin gallate] results in decreased expression of ATG5 mRNA (PMID 22079256)
- [potassium chromate(VI) co-treated with epigallocatechin gallate] results in decreased expression of ATL1 mRNA (PMID 22079256)
- 2-(2,6-dimethylmorpholin-4-yl)-N-(5-(6-morpholin-4-yl-4-oxo-4H-pyran-2-yl)-9H-thioxanthen-2-yl)acetamide inhibits the reaction [potassium chromate(VI) results in increased expression of ATM protein modified form] (PMID 25977998)
- 2-morpholin-4-yl-6-thianthren-1-yl-pyran-4-one inhibits the reaction [potassium chromate(VI) results in increased expression of ATM protein modified form] (PMID 25977998)
- Ascorbic Acid inhibits the reaction [potassium chromate(VI) results in increased expression of ATM protein modified form] (PMID 25977998)
- ATM protein promotes the reaction [potassium chromate(VI) results in increased expression of TRIM28 protein modified form] (PMID 25977998)
- ATM protein promotes the reaction [potassium chromate(VI) results in increased phosphorylation of CHEK2 protein] (PMID 25977998)
- [potassium chromate(VI) co-treated with epigallocatechin gallate] results in increased expression of ATN1 mRNA (PMID 22079256)
- [potassium chromate(VI) co-treated with epigallocatechin gallate] results in decreased expression of ATP10D mRNA (PMID 22079256)
- [potassium chromate(VI) co-treated with epigallocatechin gallate] results in decreased expression of ATP1B1 mRNA (PMID 22079256)
- [potassium chromate(VI) co-treated with epigallocatechin gallate] results in decreased expression of ATP2B1 mRNA (PMID 22079256)
- [potassium chromate(VI) co-treated with epigallocatechin gallate] results in decreased expression of ATP2B4 mRNA (PMID 22079256)
- [potassium chromate(VI) co-treated with epigallocatechin gallate] results in increased expression of ATP5MGL mRNA (PMID 22079256)
- [potassium chromate(VI) co-treated with epigallocatechin gallate] results in increased expression of ATP6V0C mRNA (PMID 22079256)
- [potassium chromate(VI) co-treated with epigallocatechin gallate] results in decreased expression of ATP7B mRNA (PMID 22079256)
- [potassium chromate(VI) co-treated with epigallocatechin gallate] results in decreased expression of ATP8B1 mRNA (PMID 22079256)
- [potassium chromate(VI) co-treated with epigallocatechin gallate] results in decreased expression of ATR mRNA (PMID 22079256)
- [potassium chromate(VI) co-treated with epigallocatechin gallate] results in decreased expression of ATXN2 mRNA (PMID 22079256)
- [potassium chromate(VI) co-treated with epigallocatechin gallate] results in increased expression of ATXN2L mRNA (PMID 22079256)
- [potassium chromate(VI) co-treated with epigallocatechin gallate] results in decreased expression of ATXN3 mRNA (PMID 22079256)
- [potassium chromate(VI) co-treated with epigallocatechin gallate] results in decreased expression of ATXN7L1 mRNA (PMID 22079256)
- [potassium chromate(VI) co-treated with epigallocatechin gallate] results in decreased expression of AURKA mRNA (PMID 22079256)
- [potassium chromate(VI) co-treated with epigallocatechin gallate] results in increased expression of AXUD1 mRNA (PMID 22079256)
- [potassium chromate(VI) co-treated with epigallocatechin gallate] results in increased expression of AZIN1 mRNA (PMID 22079256)
- [potassium chromate(VI) co-treated with epigallocatechin gallate] results in decreased expression of B3GLCT mRNA (PMID 22079256)
- [potassium chromate(VI) co-treated with epigallocatechin gallate] results in increased expression of BAAT mRNA (PMID 22079256)
- [potassium chromate(VI) co-treated with epigallocatechin gallate] results in increased expression of BACE1 mRNA (PMID 22079256)
- [potassium chromate(VI) co-treated with epigallocatechin gallate] results in increased expression of BAG1 mRNA (PMID 22079256)
- [potassium chromate(VI) co-treated with epigallocatechin gallate] results in decreased expression of BAG2 mRNA (PMID 22079256)
- [potassium chromate(VI) co-treated with epigallocatechin gallate] results in increased expression of BAG3 mRNA (PMID 22079256)
- [potassium chromate(VI) co-treated with epigallocatechin gallate] results in increased expression of BAG4 mRNA (PMID 22079256)
- [potassium chromate(VI) co-treated with epigallocatechin gallate] results in increased expression of BAG6 mRNA (PMID 22079256)
- [potassium chromate(VI) co-treated with epigallocatechin gallate] results in decreased expression of BAZ1A mRNA (PMID 22079256)
- [potassium chromate(VI) co-treated with epigallocatechin gallate] results in decreased expression of BAZ2B mRNA (PMID 22079256)
- [potassium chromate(VI) co-treated with epigallocatechin gallate] results in decreased expression of BBS10 mRNA (PMID 22079256)
- [potassium chromate(VI) co-treated with epigallocatechin gallate] results in decreased expression of BBS2 mRNA (PMID 22079256)
- [potassium chromate(VI) co-treated with epigallocatechin gallate] results in decreased expression of BBS4 mRNA (PMID 22079256)
- [potassium chromate(VI) co-treated with epigallocatechin gallate] results in decreased expression of BBX mRNA (PMID 22079256)
- [potassium chromate(VI) co-treated with epigallocatechin gallate] results in decreased expression of BCL3 mRNA (PMID 22079256)
- [potassium chromate(VI) co-treated with epigallocatechin gallate] results in increased expression of BCL6 mRNA (PMID 22079256)
- [potassium chromate(VI) co-treated with epigallocatechin gallate] results in increased expression of BCL7A mRNA (PMID 22079256)
- [potassium chromate(VI) co-treated with epigallocatechin gallate] results in decreased expression of BDKRB1 mRNA (PMID 22079256)
- [potassium chromate(VI) co-treated with epigallocatechin gallate] results in increased expression of BICD2 mRNA (PMID 22079256)
- [potassium chromate(VI) co-treated with epigallocatechin gallate] results in decreased expression of BIN3 mRNA (PMID 22079256)
- [potassium chromate(VI) co-treated with epigallocatechin gallate] results in decreased expression of BIRC3 mRNA (PMID 22079256)
- [potassium chromate(VI) co-treated with epigallocatechin gallate] results in decreased expression of BLID mRNA (PMID 22079256)
- [potassium chromate(VI) co-treated with epigallocatechin gallate] results in decreased expression of BLTP1 mRNA (PMID 22079256)
- [potassium chromate(VI) co-treated with epigallocatechin gallate] results in decreased expression of BLVRA mRNA (PMID 22079256)
- [potassium chromate(VI) co-treated with epigallocatechin gallate] results in decreased expression of BMAL1 mRNA (PMID 22079256)
- [potassium chromate(VI) co-treated with epigallocatechin gallate] results in decreased expression of BMP2K mRNA (PMID 22079256)
- [potassium chromate(VI) co-treated with epigallocatechin gallate] results in decreased expression of BMP4 mRNA (PMID 22079256)
- [potassium chromate(VI) co-treated with epigallocatechin gallate] results in decreased expression of BMPER mRNA (PMID 22079256)
- [potassium chromate(VI) co-treated with epigallocatechin gallate] results in decreased expression of BMPR1A mRNA (PMID 22079256)
- [potassium chromate(VI) co-treated with epigallocatechin gallate] results in decreased expression of BOLA1 mRNA (PMID 22079256)
- [potassium chromate(VI) co-treated with epigallocatechin gallate] results in decreased expression of BORA mRNA (PMID 22079256)
- [potassium chromate(VI) co-treated with epigallocatechin gallate] results in increased expression of BPNT2 mRNA (PMID 22079256)
- [potassium chromate(VI) co-treated with epigallocatechin gallate] results in decreased expression of BRCA1 mRNA (PMID 22079256)
- [potassium chromate(VI) co-treated with epigallocatechin gallate] results in decreased expression of BRCA2 mRNA (PMID 22079256)
- [potassium chromate(VI) co-treated with epigallocatechin gallate] results in increased expression of BRD1 mRNA (PMID 22079256)
- [potassium chromate(VI) co-treated with epigallocatechin gallate] results in decreased expression of BRD10 mRNA (PMID 22079256)
- [potassium chromate(VI) co-treated with epigallocatechin gallate] results in decreased expression of BRIP1 mRNA (PMID 22079256)
- [potassium chromate(VI) co-treated with epigallocatechin gallate] results in increased expression of BRPF3 mRNA (PMID 22079256)
- [potassium chromate(VI) co-treated with epigallocatechin gallate] results in decreased expression of BRWD3 mRNA (PMID 22079256)
- [potassium chromate(VI) co-treated with epigallocatechin gallate] results in decreased expression of BTBD8 mRNA (PMID 22079256)
- [potassium chromate(VI) co-treated with epigallocatechin gallate] results in increased expression of BTF3 mRNA (PMID 22079256)
- [potassium chromate(VI) co-treated with epigallocatechin gallate] results in decreased expression of BTF3L4 mRNA (PMID 22079256)
- [potassium chromate(VI) co-treated with epigallocatechin gallate] results in increased expression of BTG1 mRNA (PMID 22079256)
- [potassium chromate(VI) co-treated with epigallocatechin gallate] results in decreased expression of BTN3A1 mRNA (PMID 22079256)
- [potassium chromate(VI) co-treated with epigallocatechin gallate] results in decreased expression of BTN3A2 mRNA (PMID 22079256)
- [potassium chromate(VI) co-treated with epigallocatechin gallate] results in decreased expression of BTN3A3 mRNA (PMID 22079256)
- [potassium chromate(VI) co-treated with epigallocatechin gallate] results in decreased expression of BTRC mRNA (PMID 22079256)
- [potassium chromate(VI) co-treated with epigallocatechin gallate] results in decreased expression of BUB1 mRNA (PMID 22079256)
- [potassium chromate(VI) co-treated with epigallocatechin gallate] results in increased expression of BUD31 mRNA (PMID 22079256)
- [potassium chromate(VI) co-treated with epigallocatechin gallate] results in decreased expression of C14ORF119 mRNA (PMID 22079256)
- [potassium chromate(VI) co-treated with epigallocatechin gallate] results in increased expression of C15ORF39 mRNA (PMID 22079256)
- [potassium chromate(VI) co-treated with epigallocatechin gallate] results in decreased expression of C1GALT1 mRNA (PMID 22079256)
- [potassium chromate(VI) co-treated with epigallocatechin gallate] results in increased expression of C1ORF162 mRNA (PMID 22079256)
- [potassium chromate(VI) co-treated with epigallocatechin gallate] results in decreased expression of C1ORF21 mRNA (PMID 22079256)
- [potassium chromate(VI) co-treated with epigallocatechin gallate] results in increased expression of C1ORF52 mRNA (PMID 22079256)
- [potassium chromate(VI) co-treated with epigallocatechin gallate] results in increased expression of C2CD2L mRNA (PMID 22079256)
- [potassium chromate(VI) co-treated with epigallocatechin gallate] results in decreased expression of C2CD3 mRNA (PMID 22079256)
- [potassium chromate(VI) co-treated with epigallocatechin gallate] results in decreased expression of C2CD5 mRNA (PMID 22079256)
- [potassium chromate(VI) co-treated with epigallocatechin gallate] results in decreased expression of C6ORF47 mRNA (PMID 22079256)
- [potassium chromate(VI) co-treated with epigallocatechin gallate] results in increased expression of CACNB1 mRNA (PMID 22079256)
- [potassium chromate(VI) co-treated with epigallocatechin gallate] results in decreased expression of CAMK2D mRNA (PMID 22079256)
- [potassium chromate(VI) co-treated with epigallocatechin gallate] results in decreased expression of CAMKMT mRNA (PMID 22079256)
- [potassium chromate(VI) co-treated with epigallocatechin gallate] results in increased expression of CAMLG mRNA (PMID 22079256)
- [potassium chromate(VI) co-treated with epigallocatechin gallate] results in decreased expression of CAPRIN2 mRNA (PMID 22079256)
- [potassium chromate(VI) co-treated with epigallocatechin gallate] results in decreased expression of CARMIL1 mRNA (PMID 22079256)
- [potassium chromate(VI) co-treated with epigallocatechin gallate] results in decreased expression of CARNMT1 mRNA (PMID 22079256)
- [potassium chromate(VI) co-treated with epigallocatechin gallate] results in increased expression of CASC3 mRNA (PMID 22079256)
- [potassium chromate(VI) co-treated with epigallocatechin gallate] results in decreased expression of CASD1 mRNA (PMID 22079256)
- [potassium chromate(VI) co-treated with epigallocatechin gallate] results in decreased expression of CASP1 mRNA (PMID 22079256)
- epigallocatechin gallate inhibits the reaction [potassium chromate(VI) results in increased cleavage of and results in increased activity of CASP3 protein] (PMID 22079256)
- potassium chromate(VI) results in increased cleavage of and results in increased activity of CASP3 protein (PMID 22079256)
- [potassium chromate(VI) co-treated with epigallocatechin gallate] results in decreased expression of CASP6 mRNA (PMID 22079256)
- [potassium chromate(VI) co-treated with epigallocatechin gallate] results in decreased expression of CASP8 mRNA (PMID 22079256)
- [potassium chromate(VI) co-treated with epigallocatechin gallate] results in decreased expression of CAV2 mRNA (PMID 22079256)
- [potassium chromate(VI) co-treated with epigallocatechin gallate] results in decreased expression of CAVIN2 mRNA (PMID 22079256)
- [potassium chromate(VI) co-treated with epigallocatechin gallate] results in increased expression of CAVIN4 mRNA (PMID 22079256)
- [potassium chromate(VI) co-treated with epigallocatechin gallate] results in decreased expression of CBLB mRNA (PMID 22079256)
- [potassium chromate(VI) co-treated with epigallocatechin gallate] results in increased expression of CBLL1 mRNA (PMID 22079256)
- [potassium chromate(VI) co-treated with epigallocatechin gallate] results in increased expression of CBX4 mRNA (PMID 22079256)
- [potassium chromate(VI) co-treated with epigallocatechin gallate] results in decreased expression of CBY1 mRNA (PMID 22079256)
- [potassium chromate(VI) co-treated with epigallocatechin gallate] results in decreased expression of CC2D1B mRNA (PMID 22079256)
- [potassium chromate(VI) co-treated with epigallocatechin gallate] results in decreased expression of CC2D2A mRNA (PMID 22079256)
- [potassium chromate(VI) co-treated with epigallocatechin gallate] results in decreased expression of CCDC125 mRNA (PMID 22079256)
- [potassium chromate(VI) co-treated with epigallocatechin gallate] results in decreased expression of CCDC126 mRNA (PMID 22079256)
- [potassium chromate(VI) co-treated with epigallocatechin gallate] results in decreased expression of CCDC138 mRNA (PMID 22079256)
- [potassium chromate(VI) co-treated with epigallocatechin gallate] results in decreased expression of CCDC167 mRNA (PMID 22079256)
- [potassium chromate(VI) co-treated with epigallocatechin gallate] results in decreased expression of CCDC18 mRNA (PMID 22079256)
- [potassium chromate(VI) co-treated with epigallocatechin gallate] results in increased expression of CCDC62 mRNA (PMID 22079256)
- [potassium chromate(VI) co-treated with epigallocatechin gallate] results in decreased expression of CCDC71 mRNA (PMID 22079256)
- [potassium chromate(VI) co-treated with epigallocatechin gallate] results in decreased expression of CCDC77 mRNA (PMID 22079256)
- [potassium chromate(VI) co-treated with epigallocatechin gallate] results in increased expression of CCDC86 mRNA (PMID 22079256)
- [potassium chromate(VI) co-treated with epigallocatechin gallate] results in decreased expression of CCDC91 mRNA (PMID 22079256)
- [potassium chromate(VI) co-treated with epigallocatechin gallate] results in decreased expression of CCHCR1 mRNA (PMID 22079256)
- [potassium chromate(VI) co-treated with epigallocatechin gallate] results in decreased expression of CCL2 mRNA (PMID 22079256)
- [potassium chromate(VI) co-treated with epigallocatechin gallate] results in decreased expression of CCNB1 mRNA (PMID 22079256)
- [potassium chromate(VI) co-treated with epigallocatechin gallate] results in increased expression of CCNB1IP1 mRNA (PMID 22079256)
- [potassium chromate(VI) co-treated with epigallocatechin gallate] results in decreased expression of CCNF mRNA (PMID 22079256)
- [potassium chromate(VI) co-treated with epigallocatechin gallate] results in increased expression of CCNL1 mRNA (PMID 22079256)
- [potassium chromate(VI) co-treated with epigallocatechin gallate] results in increased expression of CCNT2 mRNA (PMID 22079256)
- [potassium chromate(VI) co-treated with epigallocatechin gallate] results in decreased expression of CCNY mRNA (PMID 22079256)
- [potassium chromate(VI) co-treated with epigallocatechin gallate] results in decreased expression of CCSER2 mRNA (PMID 22079256)
- [potassium chromate(VI) co-treated with epigallocatechin gallate] results in decreased expression of CD14 mRNA (PMID 22079256)
- [potassium chromate(VI) co-treated with epigallocatechin gallate] results in decreased expression of CD2AP mRNA (PMID 22079256)
- [potassium chromate(VI) co-treated with epigallocatechin gallate] results in decreased expression of CD58 mRNA (PMID 22079256)
- [potassium chromate(VI) co-treated with epigallocatechin gallate] results in increased expression of CDC25A mRNA (PMID 22079256)
- [potassium chromate(VI) co-treated with epigallocatechin gallate] results in decreased expression of CDC25C mRNA (PMID 22079256)
- [potassium chromate(VI) co-treated with epigallocatechin gallate] results in decreased expression of CDC27 mRNA (PMID 22079256)
- [potassium chromate(VI) co-treated with epigallocatechin gallate] results in decreased expression of CDC42EP3 mRNA (PMID 22079256)
- [potassium chromate(VI) co-treated with epigallocatechin gallate] results in decreased expression of CDC42SE2 mRNA (PMID 22079256)
- [potassium chromate(VI) co-treated with epigallocatechin gallate] results in decreased expression of CDC73 mRNA (PMID 22079256)
- [potassium chromate(VI) co-treated with epigallocatechin gallate] results in decreased expression of CDCA3 mRNA (PMID 22079256)
